MNXR115648: glutaminyl-tRNA synthase (glutamine-hydrolyzing)

Reaction: an L-glutaminyl-[tRNAGln] (MNXM10916) + ADP (MNXM40333) + L-glutamate (MNXM741173) + phosphate (MNXM9) = L-glutamine (MNXM37) + ATP (MNXM3) + an L-glutamyl-[tRNAGlu] (MNXM731033) + H2O (WATER)
Not balanced or not checked.
EC numbers: 6.3.5.7 (glutaminyl-tRNA synthase (glutamine-hydrolyzing))

The same reaction in each source database:
- MetaCyc 6.3.5.7-RXN: L-glutamine + an L-glutamyl-[tRNAGln] + ATP + H2O => L-glutamate + an L-glutaminyl-[tRNAGln] + phosphate + ADP + H+
